Compound: Thiamylal
KEGG compound C07846
Also called: 5-Allyl-5-(1-methylbutyl)-2-thiobarbituric acid

Properties
Formula: C12H18N2O2S
Exact mass: 254.1089
Mol weight: 254.35

Comment
Same as: D06106

Cross-references
CAS: 77-27-0
PubChem: 10048
NIKKAJI: J38.391K
